# 5-oxoprolinase (gene OPLAH, UniProt O14841, HMDBP00855, locus 8q24.3); also called 5-OPase, 5-oxo-L-prolinase, Pyroglutamase

Organism: Homo sapiens
Type: enzyme
EC: 3.5.2.9
Location: Cytoplasmic
General function: Involved in hydrolase activity
Specific function: Catalyzes the cleavage of 5-oxo-L-proline to form L-glutamate coupled to the hydrolysis of ATP to ADP and inorganic phosphate.
Domains: Hydant_A_N (PF05378), Hydantoinase_A (PF01968), Hydantoinase_B (PF02538)

## Reactions
reaction R00251 (experimental data)

## Pathways
5-oxoprolinase deficiency (SMP00500); 5-Oxoprolinuria (SMP00143); Gamma-glutamyl-transpeptidase deficiency (SMP00501); Gamma-Glutamyltransferase Deficiency (SMP00183); Glutathione metabolism (map00480); Glutathione metabolism (map00480); Glutathione Synthetase Deficiency (SMP00337)

## Associated metabolites
L-Glutamic acid (PMID 17139284, 17016423, 11302195, 4514988, 6145710); Pyroglutamic acid; Adenosine triphosphate; ADP; Phosphate; Famotidine; Water

## Gene Ontology
Biological process: glutathione biosynthetic process; xenobiotic metabolic process
Cellular component: cytosol
Function: catalytic activity; hydrolase activity
Molecular function: ATP binding; 5-oxoprolinase (ATP-hydrolyzing) activity

## References
PMID 15489334, PMID 17974005, PMID 14993790